# Selnoflast potassium (USAN)
KEGG drug D12423

## Properties
  Formula: C20H28N3O3S. K
  Exact mass: 429.1488
  Mol weight: 429.62

## Efficacy
  Anti-inflammatory

## Targets
  NLRP3

## Pathways of the targets
  Necroptosis (hsa04217)
  NOD-like receptor signaling pathway (hsa04621)
  C-type lectin receptor signaling pathway (hsa04625)

## Classification
  Target-based classification of drugs > Cytokines and receptors > Pattern recognition receptors > NOD-like receptors > NLRP3

## Comment
  Treatment of inflammatory conditions
  Chemical structure group: DG03239

## Cross-references
  CAS: 2260969-37-5
  PubChem: 497620836
